DLGAP4 (Homo sapiens): relations recorded in Comparative Toxicogenomics Database
This database curates links between chemicals and genes. Its gene-to-gene pairs are inferred by rule, often only because both genes are linked to the same chemical, so the cited papers may not show a direct effect.

DLGAP4 has its expression controlled by INS [PMID 28628672]; TGFB1 [PMID 30165855].
DLGAP4 is affected by 17beta-estradiol [PMID 19167446, 30165855]; 2,2',4,4'-Tetrabromodiphenyl ether [PMID 23146750]; 2-methylcholine [PMID 21179406]; 3-isobutyl-1-methyl-7H-xanthine [PMID 28628672]; 4,4'-sulfonyldiphenol [PMID 28628672]; Aflatoxin B2 alpha [PMID 30157460]; Arsenic [PMID 25304211]; Arsenic Trioxide [PMID 22521957]; CGP 52608 [PMID 28238834]; FR900359 [PMID 37730182]; Resveratrol [PMID 23557933]; aflatoxin B1 [PMID 30157460]; all-trans-retinoic acid [PMID 33167477]; atrazine [PMID 22378314]; benzo[a]pyrene [PMID 27901495]; benzo[e]pyrene [PMID 30157460]; bisphenol A [PMID 20678512, 30903817, 34947998]; bisphenol F [PMID 28628672]; cadmium atom [PMID 35301059]; caffeine [PMID 35688186]; cobalt dichloride [PMID 19376846]; cyclosporin A [PMID 20106945, 25562108]; dexamethasone [PMID 28628672]; dicrotophos [PMID 28302478]; doxorubicin [PMID 29803840].
DLGAP4 is affected by formaldehyde [PMID 23649840]; hydroquinone O-beta-D-glucopyranoside [PMID 17103032]; indometacin [PMID 28628672]; kojic acid [PMID 16595896]; lead(0) [PMID 19921347]; methapyrilene [PMID 30157460]; methylmercury chloride [PMID 28001369]; paracetamol [PMID 21420995, 29067470, 33387578]; sodium arsenite [PMID 21457566]; sunitinib [PMID 31533062]; temozolomide [PMID 31758290]; tert-butyl hydroperoxide [PMID 15336504]; urethane [PMID 28818685]; vorinostat [PMID 27188386]; zoledronic acid [PMID 20977926].
DLGAP4 is in a complex with RORA.